GTF3C3: innate immunity interactions
Curated in InnateDB. Organism: Homo sapiens.

- EED interacts with GTF3C3 (physical association). anti bait coimmunoprecipitation, epithelial cell, prostate gland, PMID 24457600; affinity chromatography technology, PMID 24457600